EC 7.1.1.2: NADH:ubiquinone reductase (H+-translocating) (BRENDA) (part 2 of 12)
Inhibitors (-) in Bos taurus: (1R)-1-[(2R,2'R,5R,5'R)-5'-[(1R)-1-hydroxyethyl]octahydro-2,2'-bifuran-5-yl]undecan-1-ol (IC50: 280 nM) [Ichimaru 2006]; (1R)-1-[(2R,2'R,5R,5'R)-5'-[(1R)-1-hydroxyheptyl]octahydro-2,2'-bifuran-5-yl]pentadecan-1-ol (IC50: 34 nM) [Ichimaru 2006]; (1R)-1-[(2R,2'R,5R,5'R)-5'-[(1R)-1-hydroxyheptyl]octahydro-2,2'-bifuran-5-yl]undecan-1-ol (IC50: 3.2 nM) [Ichimaru 2006]; (1R)-1-[(2R,2'R,5R,5'R)-5'-[(1R)-1-hydroxynonyl]octahydro-2,2'-bifuran-5-yl]tridecan-1-ol (IC50: 7.5 nM) [Ichimaru 2006]; (1R)-1-[(2R,2'R,5R,5'R)-5'-[(1R)-1-hydroxypropyl]octahydro-2,2'-bifuran-5-yl]undecan-1-ol (IC50: 45 nM) [Ichimaru 2006]; (1R)-1-[(2R,2'R,5R,5'R)-5'-[(1R)-5-ethyl-1-hydroxyoctyl]octahydro-2,2'-bifuran-5-yl]undecan-1-ol (IC50: 27 nM) [Ichimaru 2006]; (1R)-5-ethyl-1-[(2R,2'R,5R,5'R)-5'-[(1R)-1-hydroxy-5-propyloctyl]octahydro-2,2'-bifuran-5-yl]octan-1-ol (IC50: 1500 nM) [Ichimaru 2006]; (1R,1'R)-1,1'-(2R,2'R,5R,5'R)-octahydro-2,2'-bifuran-5,5'-diyldihexan-1-ol (IC50: 4500 nM) [Ichimaru 2006]; (1R,1'R)-1,1'-(2R,2'R,5R,5'R)-octahydro-2,2'-bifuran-5,5'-diyldioctan-1-ol (IC50: 45 nM) [Ichimaru 2006]; (1R,1'R)-1,1'-(2R,2'R,5R,5'R)-octahydro-2,2'-bifuran-5,5'-diyldiundecan-1-ol (IC50: 1.6 nM) [Ichimaru 2006]; (1R,1'S)-1,1'-(2R,5R)-tetrahydrofuran-2,5-diylditridecan-1-ol (IC50: 9.0 nM) [Ichimaru 2006]; bullatacin (potent inhibitor) [Ichimaru 2006]; diphenylene iodinium chloride [Chen 2005]; oxygen (O2 induces self-inactivation of the enzyme via the formation of protein radicals) [Chen 2005]; Ba2+ (1 mM) [Sharpley 2006b]; Ca2+ (1 mM) [Sharpley 2006b]; Cd2+ (1 mM, potent inhibitor) [Sharpley 2006b]; Co2+ (1 mM) [Sharpley 2006b]; Cu2+ (1 mM) [Sharpley 2006b]; Mn2+ (1 mM) [Sharpley 2006b]; Ni2+ (1 mM, potent inhibitor) [Sharpley 2006b]; Zn2+ (pH-dependent potent inhibitor, IC50: 0.01-0.05 mM at pH 7.5, depending on the enzyme state, Zn2+ does not inhibit NADH oxidation or intramolecular electron transfer, so it probably inhibits either proton transfer to bound quinone or proton translocation.) [Sharpley 2006b]; capsaicin [Kussmaul 2006]; Piericidin A [Kussmaul 2006, Murai 2009]; (5S)-3-[4-[(E)-(4-[[(4R)-4-hydroxy-4-[(2R,5R)-5-[(1R)-1-hydroxytridecyl]tetrahydrofuran-2-yl]butyl]oxy]phenyl)diazenyl]benzyl]-5-methylfuran-2(5H)-one [Abe 2008]; (5S)-3-[4-[(E)-(4-[[(7R)-7-hydroxy-7-[(2R,5R)-5-[(1R)-1-hydroxytridecyl]tetrahydrofuran-2-yl]heptyl]oxy]phenyl)diazenyl]benzyl]-5-methylfuran-2(5H)-one [Abe 2008]; (5S)-3-[4-[(Z)-(4-[[(4R)-4-hydroxy-4-[(2R,5R)-5-[(1R)-1-hydroxytridecyl]tetrahydrofuran-2-yl]butyl]oxy]phenyl)diazenyl]benzyl]-5-methylfuran-2(5H)-one [Abe 2008]
Inhibitors (-) in Bos taurus: (5S)-3-[4-[(Z)-(4-[[(7R)-7-hydroxy-7-[(2R,5R)-5-[(1R)-1-hydroxytridecyl]tetrahydrofuran-2-yl]heptyl]oxy]phenyl)diazenyl]benzyl]-5-methylfuran-2(5H)-one [Abe 2008]; bis-tetrahydrofuran acetogenin (the additional methylenes enhance the hydrophobicity of the spacer region, which may be thermodynamically advantageous for bringing the polar gamma-lactone ring into the membrane-embedded segment of complex I) [Abe 2008]; Piericidin A (degree of inhibition for the reaction with decylubiquinone is higher than for the reaction with ubiquinone-1 as electron acceptor) [Ohnishi 2008]; (1R)-1-[(2R,2'R,5R,5'R)-5'-[(1R)-1-hydroxyundec-3-yn-1-yl]octahydro-2,2'-bifuran-5-yl]dodec-4-yn-1-ol [Chapuis 2009]; (1R)-1-[(2R,2'R,5R,5'R)-5'-[(1R)-1-hydroxyundecyl]octahydro-2,2'-bifuran-5-yl]dodecan-1-ol [Chapuis 2009]; (1R,1'R)-1,1'-((2R,2'R,5R,5'R)-octahydro-2,2'-bifuran-5,5'-diyl)-bis-(6-(4-n-butylphenoxy)hex-3-yn-1-ol) [Chapuis 2009]; (1R,1'R)-1,1'-((2R,2'R,5R,5'R)-octahydro-2,2'-bifuran-5,5'-diyl)-bis-(6-(4-n-butylphenoxy)hexan-1-ol) [Chapuis 2009]; 3-azido-ubiquinone-2 [Murai 2009]; 6-amino-4-(4-tert-butylphenethylamino)quinazoline [Murai 2009]; 6-azido-4-(4-iodophenethylamino)quinazoline (the compound specifically binds to the 49000 Da and ND1 subunits with a frequency of about 4:1) [Murai 2009]; 6-azido-N-[2-(4-tert-butylphenyl)ethyl]-6,7-dihydroquinazolin-4-amine [Murai 2009]; bullatacin [Murai 2009]; fenpyroximate [Murai 2009]; pyridabene [Murai 2009]; not inhibited by ferricyanide above 1 mM [Bironaite 1991]; NAD+ (NAD+ acts as a mixed-type inhibitor for both substrates in the NADH: ferricyanide reductase reaction of complex I) [Bironaite 1991]; NADH (NADH acts as a competitive inhibitor for ferricyanide, the reactions of with quinones and nitro compounds are not inhibited by NADH) [Bironaite 1991]; Rhein (i.e. 4,5-dioxy-anthraquinone-z-carbonic acid, competes for a NADH-binding site) [Bironaite 1991]; rotenone (0.002 mM rotenone diminishes the bimolecular rate constant value for tetramethyl-1,4-benzoquinone and for 2,5-dimethyl-1,4-benzoquinone by 30 and 10%, respectively) [Bironaite 1991]; ADP-ribose (ADP-ribose acts as mixed-type inhibitors for NADH, ferricyanide and 5,8-dioxy-1,4-naphthoquinone) [Cenas 1991]; arylazido-beta-alanyl-NAD+ (competitive inhibition towards NADH and ferricyanide) [Cenas 1991]; the oxidation of NADH by 5,8-dioxy-1,4-naphthoquinone, catalyzed by complex I is completely insensitive to 0.002 mM rotenone [Cenas 1991]; NAD+ (NAD+ acts as mixed-type inhibitors for NADH, ferricyanide and 5,8-dioxy-1,4-naphthoquinone. At saturating concentrations of oxidizer, NAD+ acts as a competitive inhibitor for NADH) [Cenas 1991]
Inhibitors (-) in Bos taurus: NADH (NADH acts as a competitive inhibitor for 5,8-dioxy-1,4-naphthoquinone, NADH acts as a linear competitive inhibitor for ferricyanide) [Cenas 1991]; inhibition of flavin-site reactions by NADH analogues and fragments, overview [Birrell 2013]; when NADH, ADP, ATP and ADP-ribose bind to the reduced flavin they stimulate paraquat and HAR reduction, but inhibit FeCN, APAD+ and O2 reduction [Birrell 2011]; 2-decyl-4-quinazolinyl amine (the compound is both a complex I inhibitor and an uncoupler) [Roberts 2012]; fenpyroximate (deactive but not active complex I is a Na+/H+ antiporter that can be inhibited by fenpyroximate) [Roberts 2012]; capsaicin, the DELTAlac-acetogenin, 1-methyl-4-phenyl-pyridinium, piericidin A, ranolazine, and stigmatellin have no effect on the antiporter activity, whereas fenpyroximate (as well as rotenone) inhibited it [Roberts 2012]; rotenone (deactive but not active complex I is a Na+/H+ antiporter that can be inhibited by rotenone) [Roberts 2012]
Ki in Bos taurus: 0.01 mM for Triton X-100 (pH 8.0, 25°C) [Ushakova 1999]; 0.0003 mM for rolliniastatin-1 [Degli Esposti 1994]; 0.0004 mM for squamocin [Degli Esposti 1994]; 0.0006 mM for rolliniastatin-2 [Degli Esposti 1994]; 0.0008 mM for otivarin [Degli Esposti 1994]; 0.001 mM for molvizarin [Degli Esposti 1994]; 0.001 mM for piercidin [Degli Esposti 1994]; 0.004 mM for rotenone [Degli Esposti 1994]; 0.001 mM for AMS-GX [Zakharova 2002]; 0.005 mM for 5BM-GX [Zakharova 2002]; 0.000001 mM for rotenone (pH 8.0, 25°C, NADH oxidase reaction) [Grivennikova 2003b]; 0.00002 mM for rotenone (pH 8.0, 25°C, NAD+ reduction) [Grivennikova 2003b]; 0.007 mM for Triton X-100 (pH 8.0, 25°C, NADH oxidase reaction) [Grivennikova 2003b]; 0.025 mM for ADP-ribose (pH 8.0, 25°C) [Grivennikova 2003b]; 0.04 mM for Triton X-100 (pH 8.0, 25°C, NAD+ reduction) [Grivennikova 2003b]; 0.05 mM for NADH (pH 7.0, 25°C) [Bironaite 1991]; 0.012 mM for NADH (in 0.4 M phosphate, using 5,8-dioxy-1,4-naphthoquinone as substrate, at pH 7.0, 25°C) [Cenas 1991]; 0.05 mM for NADH (in 0.4 M phosphate, using ferricyanide as substrate, at pH 7.0, 25°C) [Cenas 1991]
IC50 in Bos taurus: 0.009 mM for palmitate (IC50: 0.009 mM, at 25°C and pH 8.0) [Loskovich 2005]; 0.00000083 mM for bullatacin (IC50: 0.00000083 mM) [Abe 2005]; 0.00000083 mM for (5S)-3-[(13R)-13-hydroxy-13-[(2R,2'R,5R,5'R)-5'-[(1R)-1-hydroxyundecyl]octahydro-2,2'-bifuran-5-yl]tridec-8-yn-1-yl]-5-methylfuran-2(5H)-one (IC50: 0.00000083 mM) [Abe 2005]; 0.00000085 mM for squamocin M (IC50: 0.00000085 mM) [Abe 2005]; 0.00000085 mM for (5S)-3-[(13R)-13-hydroxy-13-[(2R,2'R,5R,5'R)-5'-[(1S)-1-hydroxyundecyl]octahydro-2,2'-bifuran-5-yl]tridec-4-yn-1-yl]-5-methylfuran-2(5H)-one (IC50: 0.00000085 mM) [Abe 2005]; 0.00000092 mM for (5S)-3-[(8E,13R)-13-hydroxy-13-[(2R,2'R,5R,5'R)-5'-[(1S)-1-hydroxyundecyl]octahydro-2,2'-bifuran-5-yl]tridec-8-en-10-yn-1-yl]-5-methylfuran-2(5H)-one (IC50: 0.00000092 mM) [Abe 2005]; 0.000001 mM for (5S)-3-[(13R)-13-hydroxy-13-[(2R,2'R,5R,5'R)-5'-[(1S)-1-hydroxyundecyl]octahydro-2,2'-bifuran-5-yl]tridec-10-yn-1-yl]-5-methylfuran-2(5H)-one (IC50: 0.000001 mM) [Abe 2005]; 0.0000011 mM for (5S)-3-[(2E,13R)-13-hydroxy-13-[(2R,2'R,5R,5'R)-5'-[(1R)-1-hydroxyundecyl]octahydro-2,2'-bifuran-5-yl]tridec-2-en-4-yn-1-yl]-5-methylfuran-2(5H)-one (IC50: 0.0000011 mM) [Abe 2005]; 0.0000012 mM for (5S)-3-[(10R)-10-hydroxy-10-[(2R,2'R,5R,5'R)-5'-[(1R)-1 hydroxyundecyl]octahydro-2,2'-bifuran-5-yl]decyl]-5-methylfuran-2(5H)-one (IC50: 0.0000012 mM) [Abe 2005]; 0.0000013 mM for Piericidin A (IC50: 0.0000013 mM) [Abe 2005]; 0.0000016 mM for (1R,1'R)-1,1'-(2R,2'R,5R,5'R)-octahydro-2,2'-bifuran-5,5'-diyldiundecan-1-ol (IC50: 0.0000016 mM) [Abe 2005]; 0.0000016 mM for (5S)-3-[(8R)-8-hydroxy-8-[(2R,2'R,5R,5'R)-5'-[(1R)-1-hydroxyundecyl]octahydro-2,2'-bifuran-5-yl]octyl]-5-methylfuran-2(5H)-one (IC50: 0.0000016 mM) [Abe 2005]; 0.0000017 mM for (5S)-3-[(13R)-13-hydroxy-13-[(2R,2'R,5R,5'R)-5'-[(1R)-1-hydroxyundecyl]octahydro-2,2'-bifuran-5-yl]trideca-4,6,8,10-tetrayn-1-yl]-5-methylfuran-2(5H)-one (IC50: 0.0000017 mM) [Abe 2005]; 0.0000023 mM for (5S)-3-[(13R)-13-hydroxy-13-[(2R,5R)-5-[(1S)-1-hydroxytridecyl]tetrahydrofuran-2-yl]tridecyl]-5-methylfuran-2(5H)-one (IC50: 0.0000023 mM) [Abe 2005]; 0.0000051 mM for (5S)-3-[(13S)-13-hydroxy-13-[(2R,5R)-5-[(1S)-1-hydroxytriecyl]tetrahydrofuran-2-yl]tridecyl]-5-methylfuran-2(5H)-one (IC50: 0.0000051 mM) [Abe 2005]; 0.0000052 mM for (5S)-3-[(7E,13S)-13-hydroxy-13-[(2R,5R)-5-[(1S)-1-hydroxytridecyl]tetrahydrofuran-2-yl]tridec-7-en-9-yn-1-yl]-5-methylfuran-2(5H)-one (IC50: 0.0000052 mM) [Abe 2005]; 0.000013 mM for (5S)-3-[(16R)-16-hydroxy-16-[(2R,2'R,5R,5'R)-5'-[(1R)-1-hydroxyundecyl]octahydro-2,2'-bifuran-5-yl]hexadecyl]-5-methylfuran-2(5H)-one (IC50: 0.000013 mM) [Abe 2005]
IC50 in Bos taurus: 0.000014 mM for (5S)-3-[(5R)-5-hydroxy-5-[(2R,2'R,5R,5'R)-5'-[(1R)-1-hydroxyundecyl]octahydro-2,2'-bifuran-5-yl]pentyl]-5-methylfuran-2(5H)-one (IC50: 0.000014 mM) [Abe 2005]; 0.000172 mM for (1R)-1-[(2R,2'R,5R,5'R)-5'-[(1R)-1-hydroxyundecyl]octahydro-2,2'-bifuran-5-yl]undeca-3,5,7,9-tetrayn-1-ol (IC50: 0.000172 mM) [Abe 2005]; 0.000271 mM for (5S)-3-[(19R)-19-hydroxy-19-[(2R,2'R,5R,5'R)-5'-[(1R)-1-hydroxyundecyl]octahydro-2,2'-bifuran-5-yl]nonadecyl]-5-methylfuran-2(5H)-one (IC50: 0.000271 mM) [Abe 2005]; 0.00028 mM for (5S)-3-[(13R)-13-hydroxy-13-[(2R,5R)-5-[(1S)-1-hydroxytridecyl]tetrahydrofuran-2-yl]trideca-4,6,8,10-tetrayn-1-yl]-5-methylfuran-2(5H)-one (IC50: 0.00028 mM) [Abe 2005]; 0.025 mM for (1R,1'S)-1,1'-(2R,5R)-tetrahydrofuran-2,5-diylditridecan-1-ol (IC50: 0.025 mM) [Abe 2005]; 0.00001 mM for 37-methoxyquinoxalinone (IC50: 10 nM) [Duval 2006]; 0.000017 mM for 39-pyridopyrazinone (IC50: 17 nM) [Duval 2006]; 0.00017 mM for Myxothiazol (IC50: 170 nM) [Duval 2006]; 0.00000083 mM for (1R,1'R)-1,1'-(2R,2'R,5R,5'R)-octahydro-2,2'-bifuran-5,5'-diylbis[6-(4-butylphenoxy)hexan-1-ol] (IC50: 0.83 nM) [Fujita 2006]; 0.001 mM for (1R,1'R)-1,1'-(2R,2'R,5R,5'R)-octahydro-2,2'-bifuran-5,5'-diylbis[6-(2-butylphenoxy)hexan-1-ol] (IC50: 1000 nM) [Fujita 2006]; 0.0000016 mM for (1R,1'R)-1,1'-(2R,2'R,5R,5'R)-octahydro-2,2'-bifuran-5,5'-diyldiundecan-1-ol (IC50: 1.6 nM) [Ichimaru 2006]; 0.0000032 mM for (1R)-1-[(2R,2'R,5R,5'R)-5'-[(1R)-1-hydroxyheptyl]octahydro-2,2'-bifuran-5-yl]undecan-1-ol (IC50: 3.2 nM) [Ichimaru 2006]; 0.0000075 mM for (1R)-1-[(2R,2'R,5R,5'R)-5'-[(1R)-1-hydroxynonyl]octahydro-2,2'-bifuran-5-yl]tridecan-1-ol (IC50: 7.5 nM) [Ichimaru 2006]; 0.000009 mM for (1R,1'S)-1,1'-(2R,5R)-tetrahydrofuran-2,5-diylditridecan-1-ol (IC50: 9.0 nM) [Ichimaru 2006]; 0.000027 mM for (1R)-1-[(2R,2'R,5R,5'R)-5'-[(1R)-5-ethyl-1-hydroxyoctyl]octahydro-2,2'-bifuran-5-yl]undecan-1-ol (IC50: 27 nM) [Ichimaru 2006]; 0.000034 mM for (1R)-1-[(2R,2'R,5R,5'R)-5'-[(1R)-1-hydroxyheptyl]octahydro-2,2'-bifuran-5-yl]pentadecan-1-ol (IC50: 34 nM) [Ichimaru 2006]; 0.000045 mM for (1R,1'R)-1,1'-(2R,2'R,5R,5'R)-octahydro-2,2'-bifuran-5,5'-diyldioctan-1-ol (IC50: 45 nM) [Ichimaru 2006]; 0.000045 mM for (1R)-1-[(2R,2'R,5R,5'R)-5'-[(1R)-1-hydroxypropyl]octahydro-2,2'-bifuran-5-yl]undecan-1-ol (IC50: 45 nM) [Ichimaru 2006]; 0.00028 mM for (1R)-1-[(2R,2'R,5R,5'R)-5'-[(1R)-1-hydroxyethyl]octahydro-2,2'-bifuran-5-yl]undecan-1-ol (IC50: 280 nM) [Ichimaru 2006]; 0.00087 mM for (1R)-1-[(2R,2'R,5R,5'R)-5'-[(1R)-1-hydroxy-5-propyloctyl]octahydro-2,2'-bifuran-5-yl]-5-propylnonan-1-ol (IC50: 870 nM) [Ichimaru 2006]
IC50 in Bos taurus: 0.0015 mM for (1R)-5-ethyl-1-[(2R,2'R,5R,5'R)-5'-[(1R)-1-hydroxy-5-propyloctyl]octahydro-2,2'-bifuran-5-yl]octan-1-ol (IC50: 1500 nM) [Ichimaru 2006]; 0.0045 mM for (1R,1'R)-1,1'-(2R,2'R,5R,5'R)-octahydro-2,2'-bifuran-5,5'-diyldihexan-1-ol (IC50: 4500 nM) [Ichimaru 2006]; 0.01-0.05 mM for Zn2+ (pH-dependent potent inhibitor, IC50: 0.01-0.05 mM at pH 7.5, depending on the enzyme state, Zn2+ does not inhibit NADH oxidation or intramolecular electron transfer, so it probably inhibits either proton transfer to bound quinone or proton translocation.) [Sharpley 2006b]; for (1R,1'R)-1,1'-((2R,2'R,5R,5'R)-octahydro-2,2'-bifuran-5,5'-diyl)-bis-(6-(4-n-butylphenoxy)hexan-1-ol) (IC50: above 15 mM) [Chapuis 2009]; 0.000048 mM for (1R)-1-[(2R,2'R,5R,5'R)-5'-[(1R)-1-hydroxyundec-3-yn-1-yl]octahydro-2,2'-bifuran-5-yl]dodec-4-yn-1-ol [Chapuis 2009]; 0.0017 mM for (1R,1'R)-1,1'-((2R,2'R,5R,5'R)-octahydro-2,2'-bifuran-5,5'-diyl)-bis-(6-(4-n-butylphenoxy)hex-3-yn-1-ol) [Chapuis 2009]; 0.0104 mM for (1R)-1-[(2R,2'R,5R,5'R)-5'-[(1R)-1-hydroxyundecyl]octahydro-2,2'-bifuran-5-yl]dodecan-1-ol [Chapuis 2009]; 0.0000023 mM for 6-azido-N-[2-(4-tert-butylphenyl)ethyl]-6,7-dihydroquinazolin-4-amine (temperature not specified in the publication, in 20 mM Tris-HCl, pH 7.4) [Murai 2009]; 0.0000045 mM for 6-amino-4-(4-tert-butylphenethylamino)quinazoline (pH and temperature not specified in the publication) [Murai 2009]
KM in Bos taurus: 0.007 mM for NADH (reaction with ferricyanide) [Hatefi 1976]; 0.012 mM for ferricytochrome c [Hatefi 1976]; 0.014 mM for NADH (reaction with cytochrome c) [Hatefi 1976]; 4 mM for ferricyanide [Hatefi 1976]; 0.014 mM for NADH [Hatefi 1985]; 0.04 mM for ubiquinone-1 [Hatefi 1985]; 0.0004 mM for deamino-NADH (pH 8.0, 26°C) [Zakharova 2002]; 0.0027 mM for NADH (pH 8.0, 26°C) [Zakharova 2002]; 0.125 mM for 3'-acetyl pyridine adenine dinucleotide (pH 8.0, 26°C) [Zakharova 2002]; 0.0014 mM for NADH (coupled oxidase reaction, pH 8.0, 25°C) [Grivennikova 2003b]; 0.0022 mM for NADH (uncoupled oxidase reaction, pH 8.0, 25°C) [Grivennikova 2003b]; 0.007 mM for NAD+ (pH 8.0, 25°C, succinate supported NAD+ reduction) [Grivennikova 2003b]; 0.01 mM for coenzyme Q1 (pH 8.0, 25°C) [Grivennikova 2003b]; 0.01683 mM for 2-[(2-chloro-6-phenylimidazo[2,1-b][1,3]thiazol-5-yl)methyl]-5,6-dimethoxy-3-methylbenzo-1,4-quinone [Andreani 2004]; 0.024 mM for coenzyme Q1 [Andreani 2004]; 0.03348 mM for 2-[(2,6-dimethylimidazo[2,1-b][1,3]thiazol-5-yl)methyl]-5,6-dimethoxy-3-methylbenzo-1,4-quinone [Andreani 2004]; 0.0417 mM for 2,3-dimethoxy-5-methyl-6-[(6-phenylimidazo[2,1-b][1,3]thiazol-5-yl)methyl]benzo-1,4-quinone [Andreani 2004]; 0.0434 mM for 2,3-dimethoxy-5-methyl-6-[(6-methyl-2,3-dihydroimidazo[2,1-b][1,3]thiazol-5-yl)methyl]benzo-1,4-quinone [Andreani 2004]; 0.065 mM for coenzyme Q0 [Andreani 2004]; 0.221 mM for 2-[(2-chloro-6-methylimidazo[2,1-b][1,3]thiazol-5-yl)methyl]-5,6-dimethoxy-3-methylbenzo-1,4-quinone [Andreani 2004]; 0.227 mM for 2-[(6-chloroimidazo[2,1-b][1,3]thiazol-5-yl)methyl]-5,6-dimethoxy-3-methylbenzo-1,4-quinone [Andreani 2004]; 0.3598 mM for 2,3-dimethoxy-5-methyl-6-[(6-methylimidazo[2,1-b][1,3]thiazol-5-yl)methyl]benzo-1,4-quinone [Andreani 2004]; 0.4144 mM for 2-[(6-chloro-2,3-dihydroimidazo[2,1-b][1,3]thiazol-5-yl)methyl]-5,6-dimethoxy-3-methylbenzo-1,4-quinone [Andreani 2004]; 0.417 mM for 2-[(6-chloro-2-methylimidazo[2,1-b][1,3]thiazol-5-yl)methyl]-5,6-dimethoxy-3-methylbenzo-1,4-quinone [Andreani 2004]; 0.00172 mM for NADH (with 0.01 mM coenzyme Q1) [Nakashima 2002]; 0.00195 mM for NADH (with 0.025 mM coenzyme Q1) [Nakashima 2002]; 0.002 mM for NADH (with 0.05 mM coenzyme Q1) [Nakashima 2002]; 0.0129 mM for coenzyme Q1 [Nakashima 2002]; Km-value for NADH, decylubiquinone, coenzyme Q1 and coenzyme Q2 are measured at different concentrations of the cosubstrate [Hano 2003a]; Km-values for decylubiquinone are measured at pH-values 6.5 and 9.0 at different concentrations of the cosubstrate NADH. Km-values for NADH are measured at pH values 6.5, 7.0, 7.5, 8.0, 8.5 and 9.0 and at different concentrations of the cosubstrate decylubiquinone [Hano 2003b]
KM in Bos taurus: 0.0204 mM for ubiquinone-2 (using 0.1 mM NADH at pH 7.5) [Sherwood 2006]; 0.024 mM for decylubiquinone (using 0.1 mM NADH at pH 7.5) [Sherwood 2006]; 0.00005 mM for NADH (apparent value, for superoxide production, at 32°C and pH 7.5) [Kussmaul 2006]; 0.094 mM for NADH (pH 7.6, 32°C, cosubstrate: ubiquinone-1, ubiquinone-0 or idebenone) [King 2009]; 0.08 mM for 5,8-dioxo-1,4-naphthoquinone (pH 7.0, 25°C) [Bironaite 1991]; 0.09 mM for 9,10-phenanthrenequinone (pH 7.0, 25°C) [Bironaite 1991]; 0.12 mM for 5-oxo-1,4-naphthoquinone (pH 7.0, 25°C) [Bironaite 1991]; 0.4 mM for 1,4-benzoquinone (pH 7.0, 25°C) [Bironaite 1991]; 0.4 mM for 2,5-dimethyl-1,4-benzoquinone (pH 7.0, 25°C) [Bironaite 1991]; for Ubiquinone-10 (KM value for complex I is 3.9 nmol/mg phospholipid) [Jones 2016]
kcat in Bos taurus: 8.33 s-1 for 2,3-dimethoxy-5-methyl-6-[(6-methyl-2,3-dihydroimidazo[2,1-b][1,3]thiazol-5-yl)methyl]benzo-1,4-quinone [Andreani 2004]; 11.22 s-1 for 2-[(2,6-dimethylimidazo[2,1-b][1,3]thiazol-5-yl)methyl]-5,6-dimethoxy-3-methylbenzo-1,4-quinone [Andreani 2004]; 23.88 s-1 for 2,3-dimethoxy-5-methyl-6-[(6-phenylimidazo[2,1-b][1,3]thiazol-5-yl)methyl]benzo-1,4-quinone [Andreani 2004]; 25.8 s-1 for 2-[(2-chloro-6-phenylimidazo[2,1-b][1,3]thiazol-5-yl)methyl]-5,6-dimethoxy-3-methylbenzo-1,4-quinone [Andreani 2004]; 42.95 s-1 for 2-[(2-chloro-6-methylimidazo[2,1-b][1,3]thiazol-5-yl)methyl]-5,6-dimethoxy-3-methylbenzo-1,4-quinone [Andreani 2004]; 47.69 s-1 for coenzyme Q0 [Andreani 2004]; 62.82 s-1 for 2-[(6-chloroimidazo[2,1-b][1,3]thiazol-5-yl)methyl]-5,6-dimethoxy-3-methylbenzo-1,4-quinone [Andreani 2004]; 63.46 s-1 for 2-[(6-chloro-2,3-dihydroimidazo[2,1-b][1,3]thiazol-5-yl)methyl]-5,6-dimethoxy-3-methylbenzo-1,4-quinone [Andreani 2004]; 76.28 s-1 for 2-[(6-chloro-2-methylimidazo[2,1-b][1,3]thiazol-5-yl)methyl]-5,6-dimethoxy-3-methylbenzo-1,4-quinone [Andreani 2004]; 81.73 s-1 for 2,3-dimethoxy-5-methyl-6-[(6-methylimidazo[2,1-b][1,3]thiazol-5-yl)methyl]benzo-1,4-quinone [Andreani 2004]; 211.5 s-1 for coenzyme Q1 [Andreani 2004]; 2.7 s-1 for NADH (pH 7.6, 32°C, cosubstrate: ubiquinone-1, ubiquinone-0 or idebenone) [King 2009]
Specific activity in Bos taurus: 18.6 µmol/min/mg (pH not specified in the publication, temperature not specified in the publication) [Jones 2016]
Function in Bos taurus: mechanism of NADH oxidation by complex I, the adenosine moiety of NADH is crucial for binding, overview [Birrell 2013]; physiological function (NADH:ubiquinone oxidoreductase (complex I) is a complicated respiratory enzyme that conserves the energy from NADH oxidation, coupled to ubiquinone reduction, as a proton motive force across the mitochondrial inner membrane. During catalysis, NADH oxidation by a flavin mononucleotide is followed by electron transfer to a chain of iron-sulfur clusters. Alternatively, the flavin may be reoxidized by hydrophilic electron acceptors, by artificial electron acceptors in kinetic studies, or by oxygen and redox-cycling molecules to produce reactive oxygen species) [Birrell 2013]; evolution (complex I has been subject to a phenomenal increase in size that predates the diversification of extant eukaryotes, followed by very few lineage-specific additions/losses of subunits) [Chen 2010]; physiological function (complex I is one of the respiratory complexes that generate the proton-motive force required for the synthesis of ATP in mitochondria. The electron transfer from NADH to ubiquinone through protein-bound prosthetic groups, which is coupled to the translocation of protons across the inner mitochondrial membrane) [Chen 2010]; the accessory subunits of eukaryotic complex I bear an allosteric ATP binding site [Grivennikova 2011]; physiological function (the flavin mononucleotide in complex I catalyzes NADH oxidation, O2 reduction to superoxide, and the reduction of several artificial electron acceptors) [Birrell 2011]; the deactive state of complex I is formed during hypoxia, when respiratory chain turnover is slowed, and may contribute to determining the outcome of ischemia-reperfusion injury [Roberts 2012]; physiological function (in mitochondria, complex I (NADH:ubiquinone oxidoreductase) uses the redox potential energy from NADH oxidation by ubiquinone to transport protons across the inner membrane, contributing to the proton-motive force) [Roberts 2012]
Localisation in Bos taurus: mitochondrion [Hatefi 1976, Ragman 1986, Finel 1994, Kowal 1986, Satoh 1996, Grivennikova 2001, Degli Esposti 1994, Hatefi 1985, Yagi 1990, Galante 1979, Zakharova 2002, Nakashima 2002, Loskovich 2005, Abe 2005, Yano 2005, Sharpley 2006a, Duval 2006, Fujita 2006, Vinogradov 2005, Gostimskaya 2006, Ichimaru 2006, Chen 2005, Abe 2008, Reda 2008, Ohnishi 2008]; mitochondrion [Chapuis 2009, Murai 2009, Bironaite 1991, Cenas 1991, Jones 2016]; submitochondrial particles [Ushakova 1999]; mitochondrial membrane [Andreani 2004, Sharpley 2006b, Kussmaul 2006]; mitochondrion (the enzyme oxidizes NADH in the mitochondrial matrix and reduces ubiquinone in the inner mitochondrial membrane) [Sherwood 2006]; mitochondrion (NADH:ubiquinone oxidoreductase (complex I) from bovine heart mitochondria is a membrane-bound enzyme that contains 45 different subunits) [King 2009]; mitochondrial inner membrane [Birrell 2013, Chen 2010, Birrell 2011, Roberts 2012]; mitochondrion (submitochondrial fragments) [Grivennikova 2011]
Source tissue in Bos taurus: heart [Hatefi 1976, Ragman 1986, Kowal 1986, Ushakova 1999, Satoh 1996, Grivennikova 2001, Degli Esposti 1994, Hatefi 1985, Yagi 1990, Galante 1979, Grivennikova 2003b, Andreani 2004, Nakashima 2002, Hano 2003a, Hano 2003b, Loskovich 2005, Sherwood 2006, Abe 2005, Yano 2005, Sharpley 2006a, Fujita 2006, Vinogradov 2005, Gostimskaya 2006, Ichimaru 2006, Sharpley 2006b]; heart [Kussmaul 2006, Abe 2008, King 2009, Ohnishi 2008, Chapuis 2009, Murai 2009, Ohnishi 2010, Bironaite 1991, Cenas 1991, Birrell 2013, Chen 2010, Grivennikova 2011, Birrell 2011, Roberts 2012, Jones 2016]
Post-translational modification in Bos taurus: lipoprotein (the enzyme complex contains 0.22 mg of lipid per 650000 Da enzyme) [Hatefi 1976]; lipoprotein (the NADH:ubiquinone oxidoreductase complex is composed of three distinct fragments: 1. IP: a water soluble Fe-S-protein that is composed of 5-6 polypeptides and contains four Fe-S clusters, 2. FP: a water-soluble FeS-flavoprotein that is composed of three polypeptides and contains FMN and two FeS clusters, 3. a water-insoluble fraction containing phospholipids and hydrophobic polypeptides) [Ragman 1986]; lipoprotein (the enzyme complex contains phospholipids) [Hatefi 1985]
Subunits in Bos taurus: the enzyme complex is composed of at least 10 polypeptides ranging in MW from 10000 Da to 70000 Da [Hatefi 1976]; the NADH:ubiquinone oxidoreductase complex is composed of three distinct fragments: 1. IP: a water soluble Fe-S-protein that is composed of 5-6 polypeptides and contains four Fe-S clusters, 2. FP: a water-soluble FeS-flavoprotein that is composed of three polypeptides and contains FMN and two FeS clusters, 3. a water-insoluble fraction containing phospholipids and hydrophobic polypeptides [Ragman 1986]; enzyme complex contains approximately 25 unlike polypeptides in three distinct fragments: 1. HP: contains the bulk of phospholipids of the complex I. 2. IP: contains polypeptides of 75000 Da, 49000 Da, 30000 Da, 18000 Da, 15000 Da and 13000 Da, 3. FP: contains polypeptides of 9000 Da, 24000 Da, and 51000 Da. FP and IP are surrounded by HP polypeptides [Hatefi 1985]; consists of 45 different subunits [Sherwood 2006]; consists of 46 subunits [Gabaldon 2005]
Molecular weight in Bos taurus: 69000 Da (gel filtration) [Galante 1979]; 980000 Da [Sharpley 2006a]; 51000 Da (SDS-PAGE) [Chen 2005]
pH optimum in Bos taurus: 7.5-8.5 [Yano 2005]; 7.6 (assay at) [King 2009]; 7.4 (assay at) [Chapuis 2009]; 7.5 (assay at) [Birrell 2013, Roberts 2012]; 9 (assay at) [Chen 2010]; 8 (assay at) [Grivennikova 2011]
pH range in Bos taurus: only NADH binding to the enzyme in pH-dependent. NADH binding to the free enzyme is accelerated by protonation of an amino acid (possibly His) [Hano 2003b]; 6-9 [Sherwood 2006]; 6-9 (activity range) [Chen 2010]
Temperature optimum in Bos taurus: 32 °C (assay at) [King 2009, Birrell 2013]; 30 °C (assay at) [Chapuis 2009, Grivennikova 2011]; 25 °C (assay at) [Chen 2010]; 32-37 °C (assay at) [Roberts 2012]
Thermal stability in Bos taurus: Triton X-100 partially protects complex I against thermally induced deactivation and partially activates the thermally deactivated enzyme [Ushakova 1999]
Storage in Bos taurus: -80°C, 8-10 mg protein/ml, stable for at least 1 year [Nakashima 2002]
Purification in Bos taurus: enzymically active subcomplexes Ilambda, IS, and IlambdaS [Finel 1994]; Sephacryl S-300 gel-filtration [Sherwood 2006]; Q-Sepharose HP column chromatography and Superose 6 10/300 GL gel filtration [Sharpley 2006a]; Sephadex G-25 gel filtration [Chen 2005]
Application in Bos taurus: analysis (kinetic analysis of enzyme using a seff-assembled proteoliposome system containing complex I, Q10, and quinol oxidase (the alternative oxidase, AOX) to recycle Q10H2 to Q10. Complex I is completely rate determining and the Q10 pool is kept oxidized under steady-state catalysis) [Jones 2016]

References:
[Hatefi 1976] Hatefi, Y. The enzymes and the enzyme complexes of the mitochondrial oxidative phosphorylation system (1976), The Enzymes of Biological Membranes (Martonosi, A. V. , ed. ) Plenum, New York, 4, 3-41.
[Ragman 1986] Ragman, C.I.; Hatefi, Y. Isolation of the iron-sulfur-containing polypeptides of NADH: oxidoreductase ubiquinone (1986), Methods Enzymol., 126, 360-369.
[Finel 1994] Finel, M.; Majander, A.S.; Tyynelae, J.; De Jong, A.M.P.; Albracht, S.P.J.; Wikstroem, M. Isolation and characterization of subcomplexes of the mitochondrial NADH:ubiquinone oxidoreductase (complex I) (1994), Eur. J. Biochem., 226, 237-242.
[Kowal 1986] Kowal, A.T.; Morningstar, J.E.; Johnson, M.K.; Ramsay, R.R.; Singer, T.P. Spectroscopic characterization of the number and type of iron-sulfur clusters in NADH:ubiquinone oxidoreductase (1986), J. Biol. Chem., 261, 9239-9245.
[Ushakova 1999] Ushakova, A.V.; Grivennikova, V.G.; Ohnishi, T.; Vinogradov, A.D. Triton X-100 as a specific inhibitor of the mammalian NADH-ubiquinone oxidoreductase (Complex I) (1999), Biochim. Biophys. Acta, 1409, 143-153.
[Satoh 1996] Satoh, T.; Miyoshi, H.; Sakamoto, K.; Iwamura, H. Comparison of the inhibitory action of synthetic capsaicin analogs with various NADH-ubiquinone oxidoreductases (1996), Biochim. Biophys. Acta, 1273, 21-30.
[Grivennikova 2001] Grivennikova, V.G.; Kapustin, A.N.; Vinogradov, A.D. Catalytic activity of NADH-ubiquinone oxidoreductase (complex I) in intact mitochondria: evidence for the slow active/inactive transition (2001), J. Biol. Chem., 276, 9038-9044.
[Degli Esposti 1994] Degli Esposti, M.; Ghelli, A.; Ratta, M.; Cortes, D.; Estornell, E. Natural substances (acetogenins) from the family Annonaceae are powerful inhibitors of mitochondrial NADH dehydrogenase (complex I) (1994), Biochem. J., 301, 161-167.
[Hatefi 1985] Hatefi, Y. The mitochondrial electron transport and oxidative phosphorylation system (1985), Annu. Rev. Biochem., 54, 1015-1069.
[Yagi 1990] Yagi, T. Inhibition by capsaicin of NADH-quinone oxidoreductase is correlated with the presence of energy-coupling site 1 in various organisms (1990), Arch. Biochem. Biophys., 281, 305-311.
[Galante 1979] Galante, Y.M.; Hatefi, Y. Purification and molecular and enzymic properties of mitochondrial NADH dehydrogenase (1979), Arch. Biochem. Biophys., 192, 559-568.
[Zakharova 2002] Zakharova, N.V.; Zharova, T.V. Kinetic mechanism of mitochondrial NADH:ubiquinone oxidoreductase interaction with nucleotide substrates of the transhydrogenase reaction (2002), Biochemistry, 67, 1395-1404.
[Grivennikova 2003b] Grivennikova, V.G.; Roth, R.; Zakharova, N.V.; Hagerhall, C.; Vinogradov, A.D. The mitochondrial and prokaryotic proton-translocating NADH:ubiquinone oxidoreductases: similarities and dissimilarities of the quinone-junction sites (2003), Biochim. Biophys. Acta, 1607, 79-90.
[Andreani 2004] Andreani, A.; Granaiola, M.; Leoni, A.; Locatelli, A.; Morigi, R.; Rambaldi, M.; Recanatini, M.; Lenaz, G.; Fato, R.; Bergamini, C. Effects of new ubiquinone-imidazo[2,1-b]thiazoles on mitochondrial complex I (NADH-ubiquinone reductase) and on mitochondrial permeability transition pore (2004), Bioorg. Med. Chem., 12, 5525-5532.
[Nakashima 2002] Nakashima, Y.; Shinzawa-Itoh, K.; Watanabe, K.; Naoki, K.; Hano, N.; Yoshikawa, S. Steady-state kinetics of NADH:coenzyme Q oxidoreductase isolated from bovine heart mitochondria (2002), J. Bioenerg. Biomembr., 34, 11-19.
[Hano 2003a] Hano, N.; Nakashima, Y.; Shinzawa-Itoh, K.; Yoshikawa, S. Effect of the side chain structure of coenzyme Q on the steady state kinetics of bovine heart NADH:coenzyme Q oxidoreductase (2003), J. Bioenerg. Biomembr., 35, 257-265.
[Hano 2003b] Hano, N.; Nakashima, Y.; Shinzawa-Itoh, K.; Terada, H.; Yoshikawa, S. Effect of pH on the steady state kinetics of bovine heart NADH:coenzyme Q oxidoreductase (2003), J. Bioenerg. Biomembr., 35, 419-425.
[Loskovich 2005] Loskovich, M.V.; Grivennikova, V.G.; Cecchini, G.; Vinogradov, A.D. Inhibitory effect of palmitate on the mitochondrial NADH:ubiquinone oxidoreductase (complex I) as related to the active-de-active enzyme transition (2005), Biochem. J., 387, 677-683.
[Sherwood 2006] Sherwood, S.; Hirst, J. Investigation of the mechanism of proton translocation by NADH:ubiquinone oxidoreductase (complex I) from bovine heart mitochondria: does the enzyme operate by a Q-cycle mechanism? (2006), Biochem. J., 400, 541-550.
[Abe 2005] Abe, M.; Murai, M.; Ichimaru, N.; Kenmochi, A.; Yoshida, T.; Kubo, A.; Kimura, Y.; Moroda, A.; Makabe, H.; Nishioka, T.; Miyoshi, H. Dynamic function of the alkyl spacer of acetogenins in their inhibitory action with mitochondrial complex I (NADH-ubiquinone oxidoreductase) (2005), Biochemistry, 44, 14898-14906.
[Yano 2005] Yano, T.; Dunham, W.R.; Ohnishi, T. Characterization of the delta muH+-sensitive ubisemiquinone species (SQ(Nf)) and the interaction with cluster N2: new insight into the energy-coupled electron transfer in complex I (2005), Biochemistry, 44, 1744-1754.
[Sharpley 2006a] Sharpley, M.S.; Shannon, R.J.; Draghi, F.; Hirst, J. Interactions between phospholipids and NADH:ubiquinone oxidoreductase (complex I) from bovine mitochondria (2006), Biochemistry, 45, 241-248.
[Duval 2006] Duval, R.A.; Lewin, G.; Peris, E.; Chahboune, N.; Garofano, A.; Droese, S.; Cortes, D.; Brandt, U.; Hocquemiller, R. Heterocyclic analogues of squamocin as inhibitors of mitochondrial complex I. On the role of the terminal lactone of annonaceous acetogenins (2006), Biochemistry, 45, 2721-2728.
[Fujita 2006] Fujita, D.; Murai, M.; Nishioka, T.; Miyoshi, H. Light control of mitochondrial complex I activity by a photoresponsive inhibitor (2006), Biochemistry, 45, 6581-6586.
[Vinogradov 2005] Vinogradov, A.D.; Grivennikova, V.G. Generation of superoxide-radical by the NADH:ubiquinone oxidoreductase of heart mitochondria (2005), Biochemistry (Moscow), 70, 120-127.
[Gostimskaya 2006] Gostimskaya, I.S.; Cecchini, G.; Vinogradov, A.D. Topography and chemical reactivity of the active-inactive transition-sensitive SH-group in the mitochondrial NADH:ubiquinone oxidoreductase (Complex I) (2006), Biochim. Biophys. Acta, 1757, 1155-1161.
[Ichimaru 2006] Ichimaru, N.; Abe, M.; Murai, M.; Senoh, M.; Nishioka, T.; Miyoshi, H. Function of the alkyl side chains of Deltalac-acetogenins in the inhibitory effect on mitochondrial complex I (NADH-ubiquinone oxidoreductase) (2006), Bioorg. Med. Chem. Lett., 16, 3555-3558.
[Chen 2005] Chen, Y.R.; Chen, C.L.; Zhang, L.; Green-Church, K.B.; Zweier, J.L. Superoxide generation from mitochondrial NADH dehydrogenase induces self-inactivation with specific protein radical formation (2005), J. Biol. Chem., 280, 37339-37348.
[Sharpley 2006b] Sharpley, M.S.; Hirst, J. The inhibition of mitochondrial complex I (NADH:ubiquinone oxidoreductase) by Zn2+ (2006), J. Biol. Chem., 281, 34803-34809.
[Gabaldon 2005] Gabaldon, T.; Rainey, D.; Huynen, M.A. Tracing the evolution of a large protein complex in the eukaryotes, NADH:ubiquinone oxidoreductase (Complex I) (2005), J. Mol. Biol., 348, 857-870.
[Kussmaul 2006] Kussmaul, L.; Hirst, J. The mechanism of superoxide production by NADH:ubiquinone oxidoreductase (complex I) from bovine heart mitochondria (2006), Proc. Natl. Acad. Sci. USA, 103, 7607-7612.
[Abe 2008] Abe, M.; Kubo, A.; Yamamoto, S.; Hatoh, Y.; Murai, M.; Hattori, Y.; Makabe, H.; Nishioka, T.; Miyoshi, H. Dynamic function of the spacer region of acetogenins in the inhibition of bovine mitochondrial NADH-ubiquinone oxidoreductase (complex I) (2008), Biochemistry, 47, 6260-6266.
[Reda 2008] Reda, T.; Barker, C.D.; Hirst, J. Reduction of the iron-sulfur clusters in mitochondrial NADH:ubiquinone oxidoreductase (complex I) by EuII-DTPA, a very low potential reductant (2008), Biochemistry, 47, 8885-8893.
[King 2009] King, M.S.; Sharpley, M.S.; Hirst, J. Reduction of hydrophilic ubiquinones by the flavin in mitochondrial NADH:ubiquinone oxidoreductase (Complex I) and production of reactive oxygen species (2009), Biochemistry, 48, 2053-2062.
[Ohnishi 2008] Ohnishi, T.; Ohnishi, S.T.; Shinzawa-Ito, K.; Yoshikawa, S. Functional role of coenzyme Q in the energy coupling of NADH-CoQ oxidoreductase (Complex I): stabilization of the semiquinone state with the application of inside-positive membrane potential to proteoliposomes (2008), Biofactors, 32, 13-22.
[Chapuis 2009] Chapuis, J.C.; Khdour, O.; Cai, X.; Lu, J.; Hecht, S.M. Synthesis and characterization of Deltalac-acetogenins that potently inhibit mitochondrial complex I (2009), Bioorg. Med. Chem., 17, 2204-2209.
[Murai 2009] Murai, M.; Sekiguchi, K.; Nishioka, T.; Miyoshi, H. Characterization of the inhibitor binding site in mitochondrial NADH-ubiquinone oxidoreductase by photoaffinity labeling using a quinazoline-type inhibitor (2009), Biochemistry, 48, 688-698.
[Ohnishi 2010] Ohnishi, S.T.; Salerno, J.C.; Ohnishi, T. Possible roles of two quinone molecules in direct and indirect proton pumps of bovine heart NADH-quinone oxidoreductase (complex I) (2010), Biochim. Biophys. Acta, 1797, 1891-1893.
[Bironaite 1991] Bironaite, D.; Cenas, N.; Kulys, J. The rotenone-insensitive reduction of quinones and nitrocompounds by mitochondrial NADH:ubiquinone reductase (1991), Biochim. Biophys. Acta, 1060, 203-209.
[Cenas 1991] Cenas, N.; Bironaite, D.; Kulys, J. On the mechanism of rotenone-insensitive reduction of quinones by mitochondrial NADH:ubiquinone reductase. The high affinity binding of NAD+ and NADH to the reduced enzyme form (1991), FEBS Lett., 284, 192-194.
[Birrell 2013] Birrell, J.A.; Hirst, J. Investigation of NADH binding, hydride transfer, and NAD+ dissociation during NADH oxidation by mitochondrial complex I using modified nicotinamide nucleotides (2013), Biochemistry, 52, 4048-4055.
[Chen 2010] Chen, X.; Qi, F.; Dash, R.K.; Beard, D.A. Kinetics and regulation of mammalian NADH-ubiquinone oxidoreductase (Complex I) (2010), Biophys. J., 99, 1426-1436.
[Grivennikova 2011] Grivennikova, V.G.; Gladyshev, G.V.; Vinogradov, A.D. Allosteric nucleotide-binding site in the mitochondrial NADH:ubiquinone oxidoreductase (respiratory complex I) (2011), FEBS Lett., 585, 2212-2216.
[Birrell 2011] Birrell, J.A.; King, M.S.; Hirst, J. A ternary mechanism for NADH oxidation by positively charged electron acceptors, catalyzed at the flavin site in respiratory complex I (2011), FEBS Lett., 585, 2318-2322.
[Roberts 2012] Roberts, P.G.; Hirst, J. The deactive form of respiratory complex I from mammalian mitochondria is a Na+/H+ antiporter (2012), J. Biol. Chem., 287, 34743-34751.
[Jones 2016] Jones, A.J.; Blaza, J.N.; Bridges, H.R.; May, B.; Moore, A.L.; Hirst, J. A self-assembled respiratory chain that catalyzes NADH oxidation by ubiquinone-10 cycling between complex I and the alternative oxidase (2016), Angew. Chem. Int. Ed. Engl., 55, 728-731 .